# TACSTD2
Type: protein
Organism: Homo sapiens
Identifier: P09758
Protein name: Tumor-associated calcium signal transducer 2

Curated causal relations that act on it:
PRKCA (Protein kinase C alpha type) down-regulates the activity of TACSTD2 by phosphorylation at Ser322 (GELRKEPsL).
  Evidence (PMID 31177095; Homo sapiens, HCT-116 cell; done): Analyses using HCT116 cells expressing WT Trop-2 (HCT116/WT) or Trop-2 alanine-substituted at Ser-303 (HCT116/S303A) or Ser-322 (HCT116/S322A) revealed that Trop-2 is phosphorylated at Ser-322. sing protein kinase C (PKC) inhibitors and PKC-specific siRNAs, we found that PKCα and PKCδ are responsible for Trop-2 phosphorylation.

PRKCD (Protein kinase C delta type) down-regulates the activity of TACSTD2 by phosphorylation at Ser322 (GELRKEPsL).
  Evidence (PMID 31177095; Homo sapiens, HCT-116 cell; done): Analyses using HCT116 cells expressing WT Trop-2 (HCT116/WT) or Trop-2 alanine-substituted at Ser-303 (HCT116/S303A) or Ser-322 (HCT116/S322A) revealed that Trop-2 is phosphorylated at Ser-322. sing protein kinase C (PKC) inhibitors and PKC-specific siRNAs, we found that PKCα and PKCδ are responsible for Trop-2 phosphorylation.